Curated chemical-gene interactions, Comparative Toxicogenomics Database
Organism: Mus musculus

The compound results in increased expression of protein:
- Abcc2, Abcc3, Abcc4, Gclm (PMID 29964319)
- Bax (PMID 28371286)
- Hmox1 (PMID 25422538)

The compound results in increased expression of mRNA:
- Gclc (PMID 29964319)
- Hmox1 (PMID 25422538)
- Map2 (PMID 24599032)

The compound affects the phosphorylation of protein:
- Mapk1, Mapk3, Nfkbia (PMID 22214447)

The compound results in increased activity of protein:
- Casp3, Casp9 (PMID 28371286)

The compound results in decreased activity of protein:
- Ache (PMID 20564503)

The compound results in decreased expression of protein:
- Bcl2 (PMID 28371286)

The compound results in increased secretion of protein:
- Lpl (PMID 8988629)

The compound affects the localization of protein:
- Nfe2l2 (PMID 25422538)

Interactions in context:
- the compound promotes the reaction [Carbon Tetrachloride results in increased expression of ABCB11 protein] (PMID 29964319)
- the compound promotes the reaction [Carbon Tetrachloride results in increased expression of ABCC2 protein] (PMID 29964319)
- Tretinoin inhibits the reaction [the compound promotes the reaction [Carbon Tetrachloride results in increased expression of ABCC2 protein]] (PMID 29964319)
- the compound promotes the reaction [Carbon Tetrachloride results in increased expression of ABCC3 protein] (PMID 29964319)
- Tretinoin inhibits the reaction [the compound promotes the reaction [Carbon Tetrachloride results in increased expression of ABCC3 protein]] (PMID 29964319)
- the compound promotes the reaction [Carbon Tetrachloride results in increased expression of ABCC4 protein] (PMID 29964319)
- the compound inhibits the reaction [Chlorpyrifos results in decreased phosphorylation of AKT1 protein] (PMID 36811218)
- the compound inhibits the reaction [Dibutyl Phthalate results in decreased expression of AKT1 mRNA] (PMID 33331133)
- the compound inhibits the reaction [Dibutyl Phthalate results in decreased phosphorylation of AKT1 protein] (PMID 33331133)
- the compound inhibits the reaction [Chlorpyrifos results in increased expression of BAX protein] (PMID 36811218)
- the compound inhibits the reaction [Chlorpyrifos results in decreased expression of BCL2 protein] (PMID 36811218)
- the compound inhibits the reaction [Chlorpyrifos results in increased cleavage of CASP3 protein] (PMID 36811218)
- the compound inhibits the reaction [Chlorpyrifos results in increased cleavage of CASP9 protein] (PMID 36811218)
- the compound inhibits the reaction [Carbon Tetrachloride results in decreased activity of CAT protein] (PMID 29964319)
- the compound inhibits the reaction [Dibutyl Phthalate results in decreased expression of CDH1 mRNA] (PMID 33331133)
- the compound inhibits the reaction [Dibutyl Phthalate results in decreased expression of CDH1 protein] (PMID 33331133)
- the compound inhibits the reaction [Dibutyl Phthalate results in decreased expression of CREB1 protein] (PMID 33331133)
- the compound inhibits the reaction [Carbon Tetrachloride results in increased expression of CYP2E1 mRNA] (PMID 29964319)
- the compound inhibits the reaction [Dibutyl Phthalate results in increased expression of FSHB protein] (PMID 33331133)
- the compound inhibits the reaction [Dibutyl Phthalate results in decreased expression of FSHR protein] (PMID 33331133)
- the compound inhibits the reaction [Carbon Tetrachloride results in decreased expression of GCLC mRNA] (PMID 29964319)
- NFE2L2 protein affects the reaction [the compound inhibits the reaction [Carbon Tetrachloride results in decreased expression of GCLC mRNA]] (PMID 29964319)
- the compound inhibits the reaction [Carbon Tetrachloride results in decreased expression of GCLM protein] (PMID 29964319)
- the compound inhibits the reaction [Dibutyl Phthalate results in decreased expression of GJA1 mRNA] (PMID 33331133)
- the compound inhibits the reaction [Dibutyl Phthalate results in decreased expression of GJA1 protein] (PMID 33331133)
- the compound inhibits the reaction [Carbon Tetrachloride results in increased expression of GPT protein] (PMID 29964319)
- [astragaloside A co-treated with the compound co-treated with ginsenoside Rb1 co-treated with notoginsenoside R1] results in increased expression of HMOX1 mRNA (PMID 25422538)
- [astragaloside A co-treated with the compound co-treated with ginsenoside Rb1 co-treated with notoginsenoside R1] results in increased expression of HMOX1 protein (PMID 25422538)
- the compound inhibits the reaction [Carbon Tetrachloride results in decreased expression of HMOX1 mRNA] (PMID 29964319)
- NFE2L2 protein affects the reaction [the compound inhibits the reaction [Carbon Tetrachloride results in decreased expression of HMOX1 mRNA]] (PMID 29964319)
- Tretinoin inhibits the reaction [the compound inhibits the reaction [Carbon Tetrachloride results in decreased expression of HMOX1 mRNA]] (PMID 29964319)
- 1-(6-((3-methoxyestra-1,3,5(10)-trien-17-yl)amino)hexyl)-1H-pyrrole-2,5-dione inhibits the reaction [the compound inhibits the reaction [Lipopolysaccharides results in increased expression of IL1B]] (PMID 22214447)
- the compound inhibits the reaction [Carbon Tetrachloride results in increased expression of IL1B protein] (PMID 29964319)
- the compound inhibits the reaction [Chlorpyrifos results in increased expression of IL1B protein] (PMID 36811218)
- the compound inhibits the reaction [Lipopolysaccharides results in increased expression of IL1B] (PMID 22214447)
- the compound inhibits the reaction [Carbon Tetrachloride results in increased expression of IL6 protein] (PMID 29964319)
- the compound inhibits the reaction [Chlorpyrifos results in increased expression of IL6 protein] (PMID 36811218)
- the compound inhibits the reaction [Lipopolysaccharides results in increased secretion of IL6 protein] (PMID 30918470)
- the compound inhibits the reaction [Dibutyl Phthalate results in decreased expression of INHA protein] (PMID 33331133)
- the compound inhibits the reaction [Carbon Tetrachloride results in increased expression of KEAP1 protein] (PMID 29964319)
- the compound inhibits the reaction [Dibutyl Phthalate results in decreased expression of LHB protein] (PMID 33331133)
- PLCG1 affects the reaction [the compound affects the phosphorylation of MAPK1 protein] (PMID 22214447)
- PLCG1 affects the reaction [the compound affects the phosphorylation of MAPK3 protein] (PMID 22214447)
- the compound inhibits the reaction [Dibutyl Phthalate results in decreased expression of MTOR protein] (PMID 33331133)
- [astragaloside A co-treated with the compound co-treated with ginsenoside Rb1 co-treated with notoginsenoside R1] affects the localization of NFE2L2 protein (PMID 25422538)
- the compound inhibits the reaction [Carbon Tetrachloride results in decreased expression of NFE2L2 protein] (PMID 29964319)
- NFE2L2 protein affects the reaction [the compound inhibits the reaction [Carbon Tetrachloride results in decreased expression of NQO1 mRNA]] (PMID 29964319)
- Tretinoin inhibits the reaction [the compound inhibits the reaction [Carbon Tetrachloride results in decreased expression of NFE2L2 protein]] (PMID 29964319)
- PLCG1 affects the reaction [the compound affects the phosphorylation of NFKBIA protein] (PMID 22214447)
- 1-(6-((3-methoxyestra-1,3,5(10)-trien-17-yl)amino)hexyl)-1H-pyrrole-2,5-dione inhibits the reaction [the compound inhibits the reaction [Lipopolysaccharides results in increased expression of NOS2]] (PMID 22214447)
- the compound inhibits the reaction [Carbon Tetrachloride results in increased expression of NOS2 protein] (PMID 29964319)
- the compound inhibits the reaction [Lipopolysaccharides results in increased expression of NOS2] (PMID 22214447)
- the compound inhibits the reaction [Carbon Tetrachloride results in decreased expression of NQO1 mRNA] (PMID 29964319)
- the compound inhibits the reaction [Carbon Tetrachloride results in decreased expression of NQO1 protein] (PMID 29964319)
- Tretinoin inhibits the reaction [the compound inhibits the reaction [Carbon Tetrachloride results in decreased expression of NQO1 mRNA]] (PMID 29964319)
- the compound inhibits the reaction [Dibutyl Phthalate results in decreased expression of PIK3CA mRNA] (PMID 33331133)
- the compound inhibits the reaction [Dibutyl Phthalate results in increased expression of PTEN protein] (PMID 33331133)
- 1-(6-((3-methoxyestra-1,3,5(10)-trien-17-yl)amino)hexyl)-1H-pyrrole-2,5-dione inhibits the reaction [the compound inhibits the reaction [Lipopolysaccharides results in increased expression of PTGS2]] (PMID 22214447)
- the compound inhibits the reaction [Carbon Tetrachloride results in increased expression of PTGS2 protein] (PMID 29964319)
- the compound inhibits the reaction [Lipopolysaccharides results in increased expression of PTGS2] (PMID 22214447)
- 1-(6-((3-methoxyestra-1,3,5(10)-trien-17-yl)amino)hexyl)-1H-pyrrole-2,5-dione inhibits the reaction [the compound inhibits the reaction [Lipopolysaccharides results in increased expression of TNF]] (PMID 22214447)
- the compound inhibits the reaction [Carbon Tetrachloride results in increased expression of TNF protein] (PMID 29964319)
- the compound inhibits the reaction [Chlorpyrifos results in increased expression of TNF protein] (PMID 36811218)
- the compound inhibits the reaction [Lipopolysaccharides results in increased expression of TNF] (PMID 22214447)
- the compound inhibits the reaction [Lipopolysaccharides results in increased secretion of TNF protein] (PMID 30918470)

Effects on cell and tissue processes:
- the compound results in decreased blastocyst formation, in Blastocyst (PMID 28371286)
- the compound inhibits the reaction [Carbon Tetrachloride results in decreased cell growth], in Hepatocytes, Cells, Cultured (PMID 29964319)
- the compound inhibits the reaction [Carbon Tetrachloride results in decreased cell population proliferation], in Liver, Hepatocytes (PMID 29964319)
- the compound inhibits the reaction [Chlorpyrifos results in increased detection of oxidative stress], in Brain (PMID 36811218)
- benzoylcarbonyl-aspartyl-glutamyl-valyl-aspartyl-fluoromethyl ketone inhibits the reaction [the compound results in decreased embryo implantation], in Blastocyst (PMID 28371286)
- benzyloxycarbonyl-leucyl-glutamyl-histidyl-aspartic acid fluoromethyl ketone inhibits the reaction [the compound results in decreased embryo implantation], in Blastocyst (PMID 28371286)
- the compound results in decreased embryo implantation, in Blastocyst (PMID 28371286)
- [astragaloside A co-treated with the compound co-treated with ginsenoside Rb1 co-treated with notoginsenoside R1] affects glutathione metabolic process, in Brain (PMID 25422538)
- [[astragaloside A co-treated with the compound co-treated with ginsenoside Rb1 co-treated with notoginsenoside R1] affects glutathione metabolic process] which results in increased abundance of Glutathione, in Brain (PMID 25422538)
- the compound inhibits the reaction [[Chlorpyrifos affects glutathione metabolic process] which results in decreased abundance of Glutathione], in Brain (PMID 36811218)
- the compound results in decreased inner cell mass cell proliferation, in Blastocyst Inner Cell Mass (PMID 28371286)
- the compound inhibits the reaction [Carbon Tetrachloride results in increased lipid catabolic process], in Liver (PMID 29964319)
- [astragaloside A co-treated with the compound co-treated with ginsenoside Rb1 co-treated with notoginsenoside R1] results in decreased lipid oxidation, in Brain (PMID 25422538)
- the compound inhibits the reaction [Chlorpyrifos affects memory], in Brain (PMID 36811218)
- the compound results in increased negative regulation of embryonic development, in Blastocyst (PMID 28371286)
- the compound results in decreased placenta development, in Placenta (PMID 28371286)
- the compound inhibits the reaction [Lipopolysaccharides results in increased positive regulation of cell death], in Lung (PMID 30918470)
- the compound results in decreased positive regulation of mitochondrial membrane potential, in Blastocyst (PMID 28371286)
- the compound inhibits the reaction [Excitatory Amino Acid Agonists results in increased positive regulation of neuron death], in Cerebral Cortex, Neurons, Cells, Cultured (PMID 19224577)
- [astragaloside A co-treated with the compound co-treated with ginsenoside Rb1 co-treated with notoginsenoside R1] results in decreased positive regulation of nitric oxide biosynthetic process, in Brain (PMID 25422538)
- the compound results in decreased positive regulation of nitric oxide biosynthetic process, in Brain (PMID 25422538)
- [Acetylcysteine results in decreased abundance of Reactive Oxygen Species] inhibits the reaction [the compound results in increased positive regulation of oxidative stress-induced intrinsic apoptotic signaling pathway], in Blastocyst (PMID 28371286)
- benzoylcarbonyl-aspartyl-glutamyl-valyl-aspartyl-fluoromethyl ketone inhibits the reaction [the compound results in increased positive regulation of oxidative stress-induced intrinsic apoptotic signaling pathway], in Blastocyst (PMID 28371286)
- benzyloxycarbonyl-leucyl-glutamyl-histidyl-aspartic acid fluoromethyl ketone inhibits the reaction [the compound results in increased positive regulation of oxidative stress-induced intrinsic apoptotic signaling pathway], in Blastocyst (PMID 28371286)
- the compound results in increased positive regulation of oxidative stress-induced intrinsic apoptotic signaling pathway, in Blastocyst (PMID 28371286)
- [astragaloside A co-treated with the compound co-treated with ginsenoside Rb1 co-treated with notoginsenoside R1] results in decreased positive regulation of oxidative stress-induced neuron death, in Brain (PMID 25422538)
- the compound results in decreased positive regulation of oxidative stress-induced neuron death, in Brain (PMID 25422538)
- the compound results in increased positive regulation of reactive oxygen species biosynthetic process, in Blastocyst (PMID 28371286)
- [astragaloside A co-treated with the compound co-treated with ginsenoside Rb1 co-treated with notoginsenoside R1] results in increased positive regulation of superoxide dismutase activity, in Brain (PMID 25422538)
- the compound results in increased positive regulation of T-helper 2 cell cytokine production, in Spleen, T-Lymphocytes (PMID 15770538)
- the compound inhibits the reaction [[Chlorpyrifos affects reactive oxygen species metabolic process] which results in increased abundance of Reactive Oxygen Species], in Brain (PMID 36811218)
- the compound inhibits the reaction [Dibutyl Phthalate results in decreased spermatogenesis], in Epididymis, Spermatozoa (PMID 33331133)
- the compound inhibits the reaction [Dibutyl Phthalate results in decreased sperm motility], in Epididymis, Spermatozoa (PMID 33331133)
- the compound inhibits the reaction [Carbon Tetrachloride results in decreased superoxide dismutase activity], in Liver (PMID 29964319)
- the compound inhibits the reaction [[Dibutyl Phthalate affects testosterone biosynthetic process] which results in decreased abundance of Testosterone], in Serum (PMID 33331133)

Compound: ginsenoside Rg1 (MeSH C035054)
